Relations of Homo sapiens UBE3D in Comparative Toxicogenomics Database, through Pathway Commons
Pathway Commons computed the links between genes from records about chemicals. Many just mean that two genes share a chemical or a treatment in the cited papers.

UBE3D has its expression controlled by INS [PMID 28628672]; NOG [PMID 27188386].
UBE3D is affected by 2,3,7,8-tetrachlorodibenzodioxine [PMID 20106945, 20959002, 21632981]; 3-isobutyl-1-methyl-7H-xanthine [PMID 28628672]; 4,4'-sulfonyldiphenol [PMID 31601247]; Arsenic [PMID 25304211]; all-trans-retinoic acid [PMID 21934132, 33167477]; benzo[a]pyrene [PMID 20064835]; benzo[e]pyrene [PMID 30157460]; bisphenol A [PMID 27685785, 30816183, 32528016]; bisphenol F [PMID 28628672]; calcitriol [PMID 21592394]; dexamethasone [PMID 28628672]; dicrotophos [PMID 28302478]; dorsomorphin [PMID 27188386]; entinostat [PMID 27188386]; ethyl methanesulfonate [PMID 23649840]; formaldehyde [PMID 23649840]; indometacin [PMID 28628672]; mercury dibromide [PMID 26272509, 27188386]; methapyrilene [PMID 30157460]; methylarsonous acid [PMID 23487506]; methylmercury chloride [PMID 28001369]; p-chloromercuribenzoic acid [PMID 26272509]; paracetamol [PMID 29067470, 33387578]; phenylmercury acetate [PMID 26272509, 27188386]; quercetin [PMID 21632981].
UBE3D is affected by sunitinib [PMID 31533062]; testosterone [PMID 21592394]; trichostatin A [PMID 24935251]; urethane [PMID 28818685]; valproic acid [PMID 23179753, 24383497, 25979313, 26272509, 27188386, 28001369 and 1 more]; vorinostat [PMID 26272509].